EC 1.1.99.18: cellobiose dehydrogenase (acceptor) (BRENDA) (part 3 of 11)
Reaction: cellobiose + acceptor = cellobiono-1,5-lactone + reduced acceptor

Protein in Neurospora crassa: Ascomycete [Zamocky 2006]; studied in [Zhang 2011, Harreither 2011, Sygmund 2012, Zhang 2013, Harreither 2012b, Courtade 2016]; cdh-1 (Q7RXM0) [Phillips 2011, Tan 2015, Laurent 2019, Bodenheimer 2018]
Natural substrates and products in Neurospora crassa: cellobiose + acceptor -> cellobiono-1,5-lactone + reduced acceptor [Zamocky 2006, Tan 2015, Courtade 2016]
Substrates and products in Neurospora crassa: cellobiose + 2,6-dichlorophenol indophenol -> cellobiono-1,5-lactone + reduced 2,6-dichlorophenol indophenol (best substrate) [Zhang 2011]; cellohexaose + 2,6-dichlorophenol indophenol -> cellohexono-1,5-lactone + reduced 2,6-dichlorophenol indophenol [Zhang 2011]; cellopentaose + 2,6-dichlorophenol indophenol -> cellopentono-1,5-lactone + reduced 2,6-dichlorophenol indophenol [Zhang 2011]; cellotetraose + 2,6-dichlorophenol indophenol -> cellotetrono-1,5-lactone + reduced 2,6-dichlorophenol indophenol [Zhang 2011]; cellotriose + 2,6-dichlorophenol indophenol -> cellotriono-1,5-lactone + reduced 2,6-dichlorophenol indophenol [Zhang 2011]; galactobiose + 2,6-dichlorophenol indophenol -> ? + reduced 2,6-dichlorophenol indophenol (good substrate) [Zhang 2011]; galactose + 2,6-dichlorophenol indophenol -> ? + reduced 2,6-dichlorophenol indophenol (weak substrate) [Zhang 2011]; glucose + 2,6-dichlorophenol indophenol -> ? + reduced 2,6-dichlorophenol indophenol (weak substrate) [Zhang 2011]; lactose + 2,6-dichlorophenol indophenol -> 4-O-(beta-D-galactopyranosyl)-D-glucono-1,5-lactone + reduced 2,6-dichlorophenol indophenol (good substrate) [Zhang 2011]; maltose + 2,6-dichlorophenol indophenol -> ? + reduced 2,6-dichlorophenol indophenol [Zhang 2011]; mannobiose + 2,6-dichlorophenol indophenol -> ? + reduced 2,6-dichlorophenol indophenol (good substrate) [Zhang 2011]; mannose + 2,6-dichlorophenol indophenol -> ? + reduced 2,6-dichlorophenol indophenol (weak substrate) [Zhang 2011]; xylobiose + 2,6-dichlorophenol indophenol -> 4-O-beta-D-xylopyranosyl-D-xylono-1,5-lactone + reduced 2,6-dichlorophenol indophenol (good substrate) [Zhang 2011]; xylose + 2,6-dichlorophenol indophenol -> ? + reduced 2,6-dichlorophenol indophenol (weak substrate) [Zhang 2011]; cellobiose + 2,6-dichloroindophenol -> cellobiono-1,5-lactone + reduced 2,6-dichloroindophenol [Harreither 2011, Sygmund 2012]; D-glucose + 2,6-dichloroindophenol -> D-glucono-1,5-lactone + reduced 2,6-dichloroindophenol [Harreither 2011]; lactose + 2,6-dichloroindophenol -> 4-O-(beta-D-galactopyranosyl)-D-glucono-1,5-lactone + reduced 2,6-dichloroindophenol [Harreither 2011]; lactose + cytochrome c -> 4-O-(beta-D-galactopyranosyl)-D-glucono-1,5-lactone + reduced cytochrome c [Harreither 2011]; maltose + oxidized 2,6-dichlorophenolindophenol -> 4-O-(alpha-D-glucopyranosido)-D-glucono-1,5-lactone + reduced 2,6-dichlorophenolindophenol [Harreither 2011]; cellobiose + 1,4-benzoquinone -> cellobiono-1,5-lactone + reduced 1,4-benzoquinone [Sygmund 2012]
Substrates and products in Neurospora crassa: cellobiose + cytochrome c -> cellobiono-1,5-lactone + reduced cytochrome c [Sygmund 2012, Harreither 2012b]; cellopentaose + 1,4-benzoquinone -> ? + reduced 1,4-benzoquinone [Sygmund 2012]; cellotetraose + 1,4-benzoquinone -> ? + reduced 1,4-benzoquinone [Sygmund 2012]; cellotriose + 1,4-benzoquinone -> ? + reduced 1,4-benzoquinone [Sygmund 2012]; cellulose + ferrocenium hexafluorophosphate -> cellobiono-1,5-lactone + ferricenium hexafluorophosphate [Sygmund 2012]; D-galactose + 1,4-benzoquinone -> ? + reduced 1,4-benzoquinone [Sygmund 2012]; D-glucose + 1,4-benzoquinone -> ? + reduced 1,4-benzoquinone [Sygmund 2012]; D-mannose + 1,4-benzoquinone -> ? + reduced 1,4-benzoquinone [Sygmund 2012]; D-xylose + 1,4-benzoquinone -> ? + reduced 1,4-benzoquinone [Sygmund 2012]; lactose + 1,4-benzoquinone -> ? + reduced 1,4-benzoquinone [Sygmund 2012]; maltose + 1,4-benzoquinone -> ? + reduced 1,4-benzoquinone [Sygmund 2012]; maltotetraose + 1,4-benzoquinone -> ? + reduced 1,4-benzoquinone [Sygmund 2012]; maltotriose + 1,4-benzoquinone -> ? + reduced 1,4-benzoquinone [Sygmund 2012]; mannopentaose + 1,4-benzoquinone -> ? + reduced 1,4-benzoquinone [Sygmund 2012]; isoform CDH IIA exhibits 4 to 5times higher apparent catalytic constants (kcat and Km values) than isoform CDH IIB for most tested carbohydrates [Sygmund 2012]; xylobiose + 1,4-benzoquinone -> 4-O-beta-D-xylopyranosyl-D-xylono-1,5-lactone + reduced 1,4-benzoquinone [Sygmund 2012]; xylotriose + 1,4-benzoquinone -> ? + reduced 1,4-benzoquinone [Sygmund 2012]; cellobiose + 2,6-dichlorophenol indophenol -> cellobiono-1,5-lactone + reduced 2,6-dichlorophenol indophenol [Zhang 2013]; isoform CDH2 lacks the cellulose-binding module and contributes marginally to total enzyme activity but has specific activity similar to that of isoform CDH1 and a much lower Km value [Zhang 2013]; D-glucose + 2,6-dichlorophenol indophenol -> D-glucono-1,5-lactone + reduced 2,6-dichlorophenol indophenol [Harreither 2012b]; lactose + 2,6-dichlorophenol indophenol -> 4-O-(beta-D-galactopyranosyl)-D-glucono-1,5-lactone + reduced 2,6-dichlorophenol indophenol [Harreither 2012b]; maltose + oxidized 2,6-dichlorophenolindophenol -> ? + reduced 2,6-dichlorophenolindophenol [Harreither 2012b]; cellobiose + acceptor -> cellobiono-1,5-lactone + reduced acceptor [Courtade 2016]
Cofactors in Neurospora crassa: FAD (one dinucleotide per CDH molecule) [Zamocky 2006]; heme (protoporphyrin IX, protoheme IX, heme b, one heme per CDH molecule) [Zamocky 2006]; FAD [Zhang 2011, Harreither 2012b, Courtade 2016]; heme [Zhang 2011, Zhang 2013]; flavin [Zhang 2013]; heme b [Harreither 2012b, Tan 2015, Courtade 2016]; cytochrome [Tan 2015]
Metals and ions in Neurospora crassa: Cu2+ (1 mol of copper per mol of proein) [Phillips 2011]
KM in Neurospora crassa: 0.0518 mM for cellobiose (recombinant enzyme, in 100 mM sodium acetate (pH 4.5), at 30°C) [Zhang 2011]; 0.0814 mM for cellotriose (recombinant enzyme, in 100 mM sodium acetate (pH 4.5), at 30°C) [Zhang 2011]; 0.0902 mM for cellotetraose (recombinant enzyme, in 100 mM sodium acetate (pH 4.5), at 30°C) [Zhang 2011]; 0.1131 mM for cellopentaose (recombinant enzyme, in 100 mM sodium acetate (pH 4.5), at 30°C) [Zhang 2011]; 0.1224 mM for cellohexaose (recombinant enzyme, in 100 mM sodium acetate (pH 4.5), at 30°C) [Zhang 2011]; 0.2 mM for lactose (recombinant enzyme, in 100 mM sodium acetate (pH 4.5), at 30°C) [Zhang 2011]; 0.74 mM for Galactobiose (recombinant enzyme, in 100 mM sodium acetate (pH 4.5), at 30°C) [Zhang 2011]; 1.53 mM for mannobiose (recombinant enzyme, in 100 mM sodium acetate (pH 4.5), at 30°C) [Zhang 2011]; 2.81 mM for xylobiose (recombinant enzyme, in 100 mM sodium acetate (pH 4.5), at 30°C) [Zhang 2011]; 634 mM for galactose (recombinant enzyme, in 100 mM sodium acetate (pH 4.5), at 30°C) [Zhang 2011]; 726 mM for glucose (recombinant enzyme, in 100 mM sodium acetate (pH 4.5), at 30°C) [Zhang 2011]; 5051 mM for maltose (recombinant enzyme, in 100 mM sodium acetate (pH 4.5), at 30°C) [Zhang 2011]; 5051 mM for xylose (recombinant enzyme, in 100 mM sodium acetate (pH 4.5), at 30°C) [Zhang 2011]; 5051 mM for mannose (recombinant enzyme, in 100 mM sodium acetate (pH 4.5), at 30°C) [Zhang 2011]; 0.16 mM for cellobiose (at pH 5.5 and 30°C) [Harreither 2011]; 0.325 mM for lactose (at pH 5.5 and 30°C) [Harreither 2011]; 120 mM for maltose (at pH 5.5 and 30°C) [Harreither 2011]; 4000 mM for D-glucose (at pH 5.´5 and 30°C) [Harreither 2011]; 0.022 mM for cellobiose (isoform CDH IIB, at pH 6.0 and 30°C) [Sygmund 2012]; 0.043 mM for cellopentaose (isoform CDH IIB, at pH 6.0 and 30°C) [Sygmund 2012]; 0.045 mM for cellotriose (isoform CDH IIB, at pH 6.0 and 30°C) [Sygmund 2012]; 0.061 mM for cellotetraose (isoform CDH IIB, at pH 6.0 and 30°C) [Sygmund 2012]; 0.089 mM for lactose (isoform CDH IIB, at pH 6.0 and 30°C) [Sygmund 2012]; 0.196 mM for cellopentaose (isoform CDH IIA, at pH 6.0 and 30°C) [Sygmund 2012]; 0.204 mM for cellotetraose (isoform CDH IIA, at pH 6.0 and 30°C) [Sygmund 2012]; 0.23 mM for cellotriose (isoform CDH IIA, at pH 6.0 and 30°C) [Sygmund 2012]; 0.29 mM for lactose (isoform CDH IIA, at pH 6.0 and 30°C) [Sygmund 2012]; 0.81 mM for xylotriose (isoform CDH IIB, at pH 6.0 and 30°C) [Sygmund 2012]; 0.9 mM for cellobiose (isoform CDH IIA, at pH 6.0 and 30°C) [Sygmund 2012]
KM in Neurospora crassa: 1.2 mM for maltotriose (isoform CDH IIB, at pH 6.0 and 30°C) [Sygmund 2012]; 1.31 mM for xylobiose (isoform CDH IIB, at pH 6.0 and 30°C) [Sygmund 2012]; 3 mM for xylotriose (isoform CDH IIA, at pH 6.0 and 30°C) [Sygmund 2012]; 3.44 mM for maltose (isoform CDH IIB, at pH 6.0 and 30°C) [Sygmund 2012]; 3.6 mM for xylobiose (isoform CDH IIA, at pH 6.0 and 30°C) [Sygmund 2012]; 4.5 mM for maltotetraose (isoform CDH IIB, at pH 6.0 and 30°C) [Sygmund 2012]; 8.4 mM for Mannopentaose (isoform CDH IIB, at pH 6.0 and 30°C) [Sygmund 2012]; 17.2 mM for maltose (isoform CDH IIA, at pH 6.0 and 30°C) [Sygmund 2012]; 34.3 mM for maltotriose (isoform CDH IIA, at pH 6.0 and 30°C) [Sygmund 2012]; 35.7 mM for maltotetraose (isoform CDH IIA, at pH 6.0 and 30°C) [Sygmund 2012]; 39.2 mM for Mannopentaose (isoform CDH IIA, at pH 6.0 and 30°C) [Sygmund 2012]; 550 mM for D-glucose (isoform CDH IIB, at pH 6.0 and 30°C) [Sygmund 2012]; 1545 mM for D-xylose (isoform CDH IIB, at pH 6.0 and 30°C) [Sygmund 2012]; 2770 mM for D-xylose (isoform CDH IIA, at pH 6.0 and 30°C) [Sygmund 2012]; 3600 mM for D-galactose (isoform CDH IIB, at pH 6.0 and 30°C) [Sygmund 2012]; 3700 mM for D-glucose (isoform CDH IIA, at pH 6.0 and 30°C) [Sygmund 2012]; 10000 mM for D-mannose (isoform CDH IIA, at pH 6.0 and 30°C) [Sygmund 2012]; 13300 mM for D-mannose (isoform CDH IIB, at pH 6.0 and 30°C) [Sygmund 2012]; 0.00579 mM for cellobiose (isoform CDH2, at pH 6.0 and 50°C) [Zhang 2013]; 0.02572 mM for cellobiose (isoform CDH1, at pH 6.0 and 50°C) [Zhang 2013]; 0.007 mM for cellobiose (at pH 6.0 and 30°C) [Harreither 2012b]; 0.0087 mM for 2,6-dichlorophenol indophenol (at pH 5.5 and 30°C) [Harreither 2012b]; 0.028 mM for lactose (at pH 6.0 and 30°C) [Harreither 2012b]; 0.0537 mM for cytochrome c (at pH 6.0 and 30°C) [Harreither 2012b]; 31 mM for maltose (at pH 6.0 and 30°C) [Harreither 2012b]; 170 mM for D-glucose (at pH 6.0 and 30°C) [Harreither 2012b]
kcat in Neurospora crassa: 1.4 s-1 for Galactobiose (recombinant enzyme, in 100 mM sodium acetate (pH 4.5), at 30°C) [Zhang 2011]; 2.1 s-1 for galactose (recombinant enzyme, in 100 mM sodium acetate (pH 4.5), at 30°C) [Zhang 2011]; 2.1 s-1 for mannobiose (recombinant enzyme, in 100 mM sodium acetate (pH 4.5), at 30°C) [Zhang 2011]; 3.7 s-1 for xylobiose (recombinant enzyme, in 100 mM sodium acetate (pH 4.5), at 30°C) [Zhang 2011]; 4.6 s-1 for xylose (recombinant enzyme, in 100 mM sodium acetate (pH 4.5), at 30°C) [Zhang 2011]; 7.6 s-1 for glucose (recombinant enzyme, in 100 mM sodium acetate (pH 4.5), at 30°C) [Zhang 2011]; 10.2 s-1 for mannose (recombinant enzyme, in 100 mM sodium acetate (pH 4.5), at 30°C) [Zhang 2011]; 11.1 s-1 for lactose (recombinant enzyme, in 100 mM sodium acetate (pH 4.5), at 30°C) [Zhang 2011]; 20.5 s-1 for maltose (recombinant enzyme, in 100 mM sodium acetate (pH 4.5), at 30°C) [Zhang 2011]; 23.9 s-1 for cellotetraose (recombinant enzyme, in 100 mM sodium acetate (pH 4.5), at 30°C) [Zhang 2011]; 24 s-1 for cellobiose (recombinant enzyme, in 100 mM sodium acetate (pH 4.5), at 30°C) [Zhang 2011]; 24.7 s-1 for cellohexaose (recombinant enzyme, in 100 mM sodium acetate (pH 4.5), at 30°C) [Zhang 2011]; 24.78 s-1 for cellotriose (recombinant enzyme, in 100 mM sodium acetate (pH 4.5), at 30°C) [Zhang 2011]; 25.7 s-1 for cellopentaose (recombinant enzyme, in 100 mM sodium acetate (pH 4.5), at 30°C) [Zhang 2011]; 0.6 s-1 for maltose (at pH 5.5 and 30°C) [Harreither 2011]; 37.7 s-1 for D-glucose (at pH 5.5 and 30°C) [Harreither 2011]; 51.8 s-1 for lactose (at pH 5.5 and 30°C) [Harreither 2011]; 53.1 s-1 for cellobiose (at pH 5.5 and 30°C) [Harreither 2011]; 0.4 s-1 for maltose (isoform CDH IIA, at pH 6.0 and 30°C) [Sygmund 2012]; 1 s-1 for maltotriose (isoform CDH IIB, at pH 6.0 and 30°C) [Sygmund 2012]; 1.4 s-1 for maltotetraose (isoform CDH IIB, at pH 6.0 and 30°C) [Sygmund 2012]; 1.5 s-1 for D-galactose (isoform CDH IIA, at pH 6.0 and 30°C) [Sygmund 2012]; 1.5 s-1 for D-xylose (isoform CDH IIA, at pH 6.0 and 30°C) [Sygmund 2012]; 1.8 s-1 for maltotriose (isoform CDH IIA, at pH 6.0 and 30°C) [Sygmund 2012]; 1.9 s-1 for D-xylose (isoform CDH IIB, at pH 6.0 and 30°C) [Sygmund 2012]; 2.2 s-1 for maltotetraose (isoform CDH IIA, at pH 6.0 and 30°C) [Sygmund 2012]; 2.3 s-1 for xylotriose (isoform CDH IIB, at pH 6.0 and 30°C) [Sygmund 2012]; 3.5 s-1 for maltose (isoform CDH IIB, at pH 6.0 and 30°C) [Sygmund 2012]; 3.6 s-1 for D-galactose (isoform CDH IIB, at pH 6.0 and 30°C) [Sygmund 2012]
kcat in Neurospora crassa: 4.3 s-1 for D-mannose (isoform CDH IIB, at pH 6.0 and 30°C) [Sygmund 2012]; 4.7 s-1 for D-mannose (isoform CDH IIA, at pH 6.0 and 30°C) [Sygmund 2012]; 5.8 s-1 for xylobiose (isoform CDH IIB, at pH 6.0 and 30°C) [Sygmund 2012]; 6 s-1 for xylotriose (isoform CDH IIA, at pH 6.0 and 30°C) [Sygmund 2012]; 7.4 s-1 for Mannopentaose (isoform CDH IIB, at pH 6.0 and 30°C) [Sygmund 2012]; 8.1 s-1 for D-glucose (isoform CDH IIB, at pH 6.0 and 30°C) [Sygmund 2012]; 10.2 s-1 for cellopentaose (isoform CDH IIB, at pH 6.0 and 30°C) [Sygmund 2012]; 11.4 s-1 for cellobiose (isoform CDH IIB, at pH 6.0 and 30°C) [Sygmund 2012]; 11.6 s-1 for cellotetraose (isoform CDH IIB, at pH 6.0 and 30°C) [Sygmund 2012]; 11.8 s-1 for lactose (isoform CDH IIB, at pH 6.0 and 30°C) [Sygmund 2012]; 12.4 s-1 for cellotriose (isoform CDH IIB, at pH 6.0 and 30°C) [Sygmund 2012]; 19.8 s-1 for Mannopentaose (isoform CDH IIA, at pH 6.0 and 30°C) [Sygmund 2012]; 45.4 s-1 for xylobiose (isoform CDH IIA, at pH 6.0 and 30°C) [Sygmund 2012]; 45.8 s-1 for cellobiose (isoform CDH IIA, at pH 6.0 and 30°C) [Sygmund 2012]; 46 s-1 for cellotetraose (isoform CDH IIA, at pH 6.0 and 30°C) [Sygmund 2012]; 46.6 s-1 for cellopentaose (isoform CDH IIA, at pH 6.0 and 30°C) [Sygmund 2012]; 49.3 s-1 for lactose (isoform CDH IIA, at pH 6.0 and 30°C) [Sygmund 2012]; 49.7 s-1 for cellotriose (isoform CDH IIA, at pH 6.0 and 30°C) [Sygmund 2012]; 55 s-1 for D-glucose (isoform CDH IIA, at pH 6.0 and 30°C) [Sygmund 2012]; 12.7 s-1 for cellobiose (isoform CDH2, at pH 6.0 and 50°C) [Zhang 2013]; 13.5 s-1 for cellobiose (isoform CDH1, at pH 6.0 and 50°C) [Zhang 2013]; 0.3 s-1 for maltose (at pH 6.0 and 30°C) [Harreither 2012b]; 1.9 s-1 for D-glucose (at pH 6.0 and 30°C) [Harreither 2012b]; 3.3 s-1 for cellobiose (at pH 6.0 and 30°C) [Harreither 2012b]; 3.4 s-1 for lactose (at pH 6.0 and 30°C) [Harreither 2012b]; 24.8 s-1 for 2,6-dichlorophenol indophenol (at pH 5.5 and 30°C) [Harreither 2012b]; 28.7 s-1 for cytochrome c (at pH 6.0 and 30°C) [Harreither 2012b]
kcat/KM in Neurospora crassa: 0.00091 mM-1 s-1 for xylose (recombinant enzyme, in 100 mM sodium acetate (pH 4.5), at 30°C) [Zhang 2011]; 0.002 mM-1 s-1 for mannose (recombinant enzyme, in 100 mM sodium acetate (pH 4.5), at 30°C) [Zhang 2011]; 0.0033 mM-1 s-1 for galactose (recombinant enzyme, in 100 mM sodium acetate (pH 4.5), at 30°C) [Zhang 2011]; 0.004 mM-1 s-1 for maltose (recombinant enzyme, in 100 mM sodium acetate (pH 4.5), at 30°C) [Zhang 2011]; 0.01 mM-1 s-1 for glucose (recombinant enzyme, in 100 mM sodium acetate (pH 4.5), at 30°C) [Zhang 2011]; 1.33 mM-1 s-1 for xylobiose (recombinant enzyme, in 100 mM sodium acetate (pH 4.5), at 30°C) [Zhang 2011]; 1.39 mM-1 s-1 for mannobiose (recombinant enzyme, in 100 mM sodium acetate (pH 4.5), at 30°C) [Zhang 2011]; 1.92 mM-1 s-1 for Galactobiose (recombinant enzyme, in 100 mM sodium acetate (pH 4.5), at 30°C) [Zhang 2011]; 55.4 mM-1 s-1 for lactose (recombinant enzyme, in 100 mM sodium acetate (pH 4.5), at 30°C) [Zhang 2011]; 202.1 mM-1 s-1 for cellohexaose (recombinant enzyme, in 100 mM sodium acetate (pH 4.5), at 30°C) [Zhang 2011]; 227 mM-1 s-1 for cellopentaose (recombinant enzyme, in 100 mM sodium acetate (pH 4.5), at 30°C) [Zhang 2011]; 265 mM-1 s-1 for cellotetraose (recombinant enzyme, in 100 mM sodium acetate (pH 4.5), at 30°C) [Zhang 2011]; 305.6 mM-1 s-1 for cellotriose (recombinant enzyme, in 100 mM sodium acetate (pH 4.5), at 30°C) [Zhang 2011]; 461.4 mM-1 s-1 for cellobiose (recombinant enzyme, in 100 mM sodium acetate (pH 4.5), at 30°C) [Zhang 2011]; 0.005 mM-1 s-1 for maltose (at pH 5.5 and 30°C) [Harreither 2011]; 0.009 mM-1 s-1 for D-glucose (at pH 5.5 and 30°C) [Harreither 2011]; 159 mM-1 s-1 for lactose (at pH 5.5 and 30°C) [Harreither 2011]; 332 mM-1 s-1 for cellobiose (at pH 5.5 and 30°C) [Harreither 2011]; 0.0003 mM-1 s-1 for D-mannose (isoform CDH IIB, at pH 6.0 and 30°C) [Sygmund 2012]; 0.0004 mM-1 s-1 for D-mannose (isoform CDH IIA, at pH 6.0 and 30°C) [Sygmund 2012]; 0.0005 mM-1 s-1 for D-xylose (isoform CDH IIA, at pH 6.0 and 30°C) [Sygmund 2012]; 0.0012 mM-1 s-1 for D-xylose (isoform CDH IIB, at pH 6.0 and 30°C) [Sygmund 2012]; 0.014 mM-1 s-1 for D-glucose (isoform CDH IIB, at pH 6.0 and 30°C) [Sygmund 2012]; 0.015 mM-1 s-1 for D-glucose (isoform CDH IIA, at pH 6.0 and 30°C) [Sygmund 2012]; 0.023 mM-1 s-1 for maltose (isoform CDH IIA, at pH 6.0 and 30°C) [Sygmund 2012]; 0.053 mM-1 s-1 for maltotriose (isoform CDH IIA, at pH 6.0 and 30°C) [Sygmund 2012]; 0.061 mM-1 s-1 for maltotetraose (isoform CDH IIA, at pH 6.0 and 30°C) [Sygmund 2012]
kcat/KM in Neurospora crassa: 0.506 mM-1 s-1 for Mannopentaose (isoform CDH IIA, at pH 6.0 and 30°C) [Sygmund 2012]; 0.8 mM-1 s-1 for maltotriose (isoform CDH IIB, at pH 6.0 and 30°C) [Sygmund 2012]; 0.88 mM-1 s-1 for Mannopentaose (isoform CDH IIB, at pH 6.0 and 30°C) [Sygmund 2012]; 1.02 mM-1 s-1 for maltose (isoform CDH IIB, at pH 6.0 and 30°C) [Sygmund 2012]; 2 mM-1 s-1 for xylotriose (isoform CDH IIA, at pH 6.0 and 30°C) [Sygmund 2012]; 2.74 mM-1 s-1 for maltotetraose (isoform CDH IIB, at pH 6.0 and 30°C) [Sygmund 2012]; 2.8 mM-1 s-1 for xylotriose (isoform CDH IIB, at pH 6.0 and 30°C) [Sygmund 2012]; 4.45 mM-1 s-1 for xylobiose (isoform CDH IIB, at pH 6.0 and 30°C) [Sygmund 2012]; 12.8 mM-1 s-1 for xylobiose (isoform CDH IIA, at pH 6.0 and 30°C) [Sygmund 2012]; 133 mM-1 s-1 for lactose (isoform CDH IIB, at pH 6.0 and 30°C) [Sygmund 2012]; 170 mM-1 s-1 for lactose (isoform CDH IIA, at pH 6.0 and 30°C) [Sygmund 2012]; 189 mM-1 s-1 for cellotetraose (isoform CDH IIB, at pH 6.0 and 30°C) [Sygmund 2012]; 216 mM-1 s-1 for cellotriose (isoform CDH IIA, at pH 6.0 and 30°C) [Sygmund 2012]; 226 mM-1 s-1 for cellotetraose (isoform CDH IIA, at pH 6.0 and 30°C) [Sygmund 2012]; 238 mM-1 s-1 for cellopentaose (isoform CDH IIA, at pH 6.0 and 30°C) [Sygmund 2012]; 238 mM-1 s-1 for cellopentaose (isoform CDH IIB, at pH 6.0 and 30°C) [Sygmund 2012]; 278 mM-1 s-1 for cellotriose (isoform CDH IIB, at pH 6.0 and 30°C) [Sygmund 2012]; 508 mM-1 s-1 for cellobiose (isoform CDH IIA, at pH 6.0 and 30°C) [Sygmund 2012]; 527 mM-1 s-1 for cellobiose (isoform CDH IIB, at pH 6.0 and 30°C) [Sygmund 2012]; 525 mM-1 s-1 for cellobiose (isoform CDH1, at pH 6.0 and 50°C) [Zhang 2013]; 2193 mM-1 s-1 for cellobiose (isoform CDH2, at pH 6.0 and 50°C) [Zhang 2013]; 0.01 mM-1 s-1 for maltose (at pH 6.0 and 30°C) [Harreither 2012b]; 0.011 mM-1 s-1 for D-glucose (at pH 6.0 and 30°C) [Harreither 2012b]; 120 mM-1 s-1 for lactose (at pH 6.0 and 30°C) [Harreither 2012b]; 450 mM-1 s-1 for cellobiose (at pH 6.0 and 30°C) [Harreither 2012b]; 540 mM-1 s-1 for cytochrome c (at pH 6.0 and 30°C) [Harreither 2012b]; 2900 mM-1 s-1 for 2,6-dichlorophenol indophenol (at pH 5.5 and 30°C) [Harreither 2012b]
Specific activity in Neurospora crassa: 5.7 µmol/min/mg (after 48.1fold purification, at pH 4.0 and 37°C) [Harreither 2011]; 10.3 µmol/min/mg (after 48.1fold purification, at pH 5.5 and 37°C) [Harreither 2011]; 0.28 µmol/min/mg (isoform CDH2 from extracellular medium, at pH 6.0 and 50°C) [Zhang 2013]; 1.19 µmol/min/mg (isoform CDH1 from extracellular medium, at pH 6.0 and 50°C) [Zhang 2013]; 7.93 µmol/min/mg (isoform CDH2 after 28.32fold purification, at pH 6.0 and 50°C) [Zhang 2013]; 8.89 µmol/min/mg (isoform CDH1 after 7.47fold purification, at pH 6.0 and 50°C) [Zhang 2013]
Function in Neurospora crassa: physiological function (cellobiose dehydrogenase enhances cellulose degradation by coupling the oxidation of cellobiose to the reductive activation of copper-dependent polysaccharide monooxygenase, EC 1.14.99.54, that catalyzes the insertion of oxygen into C-H bonds adjacent to the glycosidic linkage. In a Cdh-1 deletion strain, cellobiose dehydrogenase activity in the secretome is 800fold lower than in the wild-type secretome. Cellulase activity of the deletion strain secretome is 37-49% lower than that of wild-type) [Phillips 2011]; physiological function (lytic polysaccharide monooxygenases (LPMOs) are ubiquitous oxidoreductases, facilitating the degradation of polymeric carbohydrates in biomass. Cellobiose dehydrogenase (CDH) is a biologically relevant electron donor in this process, with the electrons resulting from cellobiose oxidation being shuttled from the CDH dehydrogenase domain to its cytochrome domain and then to the LPMO catalytic site. The main interaction surface on LPMO is located around the Cu(II) center) [Laurent 2019]; metabolism (the cellobiose dehydrogenase IIA (CDHI) variant is comprised of a cytochrome domain (CYT), a dehydrogenase domain (DH), and a carbohydrate-binding module (CBM) that are connected by two flexible linkers. Upon cellobiose oxidation at the DH, intramolecular electron transfer (IaET) occurs from the DH to the CYT. In vivo, CDHIIA CYT subsequently performs intermolecular electron transfer (IeET) to a lytic polysaccharide monooxygenase (LPMO)) [Bodenheimer 2018]
Expression in Neurospora crassa: up-regulated (the enzyme is produced when avicel or rice straw is used as the carbon source) [Zhang 2013]
Localisation in Neurospora crassa: extracellular [Zhang 2013]
Source tissue in Neurospora crassa: culture condition:avicel-grown cell [Zhang 2013]; culture condition:rice straw-grown cell [Zhang 2013]
Post-translational modification in Neurospora crassa: glycoprotein [Zamocky 2006, Zhang 2013, Tan 2015]; glycoprotein (the recombinant enzyme contains approximately 20.83% carbohydrate) [Zhang 2011]
Subunits in Neurospora crassa: monomer [Zamocky 2006]; x * 90000, SDS-PAGE [Harreither 2011]; x * 83587, calculated from amino acid sequence [Harreither 2011]; x * 85000, isoform CDH IIA, SDS-PAGE [Sygmund 2012]; x * 85800, isoform CDH IIB, SDS-PAGE [Sygmund 2012]; monomer (1 * 100000, isoform CDH1, SDS-PAGE) [Zhang 2013]; monomer (1 * 130000, isoform CDH2, SDS-PAGE) [Zhang 2013]; monomer (1 * 86000, mature peptides, calculated from amino acid sequence) [Zhang 2013]; monomer (1 * 95000, deglycosylated enzyme forms, SDS-PAGE) [Zhang 2013]
Molecular weight in Neurospora crassa: 86200 Da (Ncrassa 1) [Zamocky 2006]; 86200 Da (Ncrassa 2) [Zamocky 2006]; 86000 Da (mature peptide, calculated from amino acid sequence) [Zhang 2011]; 120000 Da (SDS-PAGE) [Zhang 2011]; 130000 Da (gel filtration) [Zhang 2011]; 83587 Da (x * 83587, calculated from amino acid sequence) [Harreither 2011]; 90000 Da (x * 90000, SDS-PAGE) [Harreither 2011]; 85000 Da (x * 85000, isoform CDH IIA, SDS-PAGE) [Sygmund 2012]; 85800 Da (x * 85800, isoform CDH IIB, SDS-PAGE) [Sygmund 2012]; 110000-130000 Da (gel filtration) [Sygmund 2012]; 86000 Da (1 * 86000, mature peptides, calculated from amino acid sequence) [Zhang 2013]; 95000 Da (1 * 95000, deglycosylated enzyme forms, SDS-PAGE) [Zhang 2013]; 100000 Da (1 * 100000, isoform CDH1, SDS-PAGE) [Zhang 2013]; 130000 Da (1 * 130000, isoform CDH2, SDS-PAGE) [Zhang 2013]
pH optimum in Neurospora crassa: 4.5 [Zhang 2011]; 5.5 [Harreither 2011]; 5 (using 2,6-dichlorophenolindol as electron donor) [Sygmund 2012]; 7 (using 1,4-benzoquinone as electron donor) [Sygmund 2012]; 6 [Zhang 2013]
pH range in Neurospora crassa: 3.5-6 (the CDH activity decreases very sharply below pH 4.5. The recombinant enzyme remains at 60.8% of the maximum CDH activity at pH 4.0, and at only 22.6% CDH activity at pH 3.5) [Zhang 2011]; 3.7-8 (more than 50% relative activity from pH 3.8 to 6.5 using 1,4-benzoquinone as electron acceptor) [Sygmund 2012]; 3.8-6.5 (more than 50% relative activity from pH 3.8 to 6.5 using 2,6-dichlorophenolindol as electron acceptor) [Sygmund 2012]; 5-7.5 (about 50% activity between pH 5.0 and 7.5) [Zhang 2013]
Temperature optimum in Neurospora crassa: 25-70 °C [Zhang 2011]; 50 °C [Zhang 2013]
Temperature range in Neurospora crassa: 45-55 °C (about 70% activity between 45 and 55°C) [Zhang 2013]
pI in Neurospora crassa: 6.7 (Ncrassa 1) [Zamocky 2006]; 7.9 (Ncrassa 2) [Zamocky 2006]; 6.7 (mature peptide, calculated from amino acid sequence) [Zhang 2011]; 6.8 (isoelectric focusing) [Zhang 2011]; 4.4 (isoelectric focusing) [Harreither 2011]; 6.7 (calculated from amino acid sequence) [Harreither 2011]; 4.9 (isoform CDH IIB, isoelectric focusing) [Sygmund 2012]; 5.1 (isoform CDH IIA, isoelectric focusing) [Sygmund 2012]
pH stability in Neurospora crassa: 3-8 (enzyme activities decrease sharply when stored in buffers with pHs below 3.0 or above 8.0) [Zhang 2013]
Thermal stability in Neurospora crassa: 60 °C (the half life for the recombinant enzyme at 60°C is 20 min) [Zhang 2011]; 20-30 °C (the enzymes are stable for 10 h at 20-30°C) [Zhang 2013]
Cloning in Neurospora crassa: expressed in Pichia pastoris strain X33 [Zhang 2011]; expressed in Pichia pastoris strain X-33 [Sygmund 2012]; expressed in Neurospora crassa strain 2489 [Zhang 2013]
Purification in Neurospora crassa: Ni-NTA column chromatography [Zhang 2011]; DEAE-Sepharose column chromatography and phenyl-Source column chromatography [Harreither 2011]; ammonium sulfate precipitation, phenyl-Sepharose column chromatography, and Superdex 200 gel filtration [Sygmund 2012]; ammonium sulfate precipitation, phenyl Sepharose column chromatography, and Sephacryl S-200 gel filtration [Zhang 2013]; PHE-Sepharose column chromatography and Source 15Q column chromatography [Tan 2015]
Application in Neurospora crassa: biotechnology (class II cellobiose dehydrogenases are potential candidates for glucose biosensors and biofuel cell anodes) [Harreither 2012b]
Names used in Neurospora crassa: Cdh [Zamocky 2006, Harreither 2011, Harreither 2012b, Tan 2015, Courtade 2016]; cellobiose dehydrogenase [Zamocky 2006, Zhang 2011, Phillips 2011]; cellobiose oxidase [Zamocky 2006]; cellobiose:(acceptor) 1-oxidoreductase [Zamocky 2006]; cellobiose:quinone oxidoreductase [Zamocky 2006]; CDH1 [Zhang 2011]; cellobiose:[acceptor] 1-oxidoreductase [Zhang 2011]; CDH IIA (isoform) [Sygmund 2012]; CDH IIB (isoform) [Sygmund 2012]; CDH1 (isoform) [Zhang 2013]; Cdh2 (isoform) [Zhang 2013]; cdh-1 [Phillips 2011]; cellobiose oxidoreductase [Tan 2015]; CDHIIA [Bodenheimer 2018]; cellobiose dehydrogenase IIA [Bodenheimer 2018]

References:
[Zamocky 2006] Zamocky, M.; Ludwig, R.; Peterbauer, C.; Hallberg, B.M.; Divne, C.; Nicholls, P.; Haltrich, D. Cellobiose dehydrogenase--a flavocytochrome from wood-degrading, phytopathogenic and saprotropic fungi (2006), Curr. Protein Pept. Sci., 7, 255-280.
[Zhang 2011] Zhang, R.; Fan, Z.; Kasuga, T. Expression of cellobiose dehydrogenase from Neurospora crassa in Pichia pastoris and its purification and characterization (2011), Protein Expr. Purif., 75, 63-69.
[Harreither 2011] Harreither, W.; Sygmund, C.; Augustin, M.; Narciso, M.; Rabinovich, M.L.; Gorton, L.; Haltrich, D.; Ludwig, R. Catalytic properties and classification of cellobiose dehydrogenases from Ascomycetes (2011), Appl. Environ. Microbiol., 77, 1804-1815.
[Sygmund 2012] Sygmund, C.; Kracher, D.; Scheiblbrandner, S.; Zahma, K.; Felice, A.K.; Harreither, W.; Kittl, R.; Ludwig, R. Characterization of the two Neurospora crassa cellobiose dehydrogenases and their connection to oxidative cellulose degradation (2012), Appl. Environ. Microbiol., 78, 6161-6171.
[Zhang 2013] Zhang, R.; Xu, C.; Shen, Q.; Kasuga, T.; Wu, W.; Szewczyk, E.; Ma, D.; Fan, Z. Characterization of two cellobiose dehydrogenases and comparison of their contributions to total activity in Neurospora crassa (2013), Int. Biodeter. Biodegrad., 82, 24-32.
[Harreither 2012b] Harreither, W.; Nicholls, P.; Sygmund, C.; Gorton, L.; Ludwig, R. Investigation of the pH-dependent electron transfer mechanism of ascomycetous class II cellobiose dehydrogenases on electrodes (2012), Langmuir, 28, 6714-6723.
[Phillips 2011] Phillips, C.; Beeson, W.; Cate, J.; Marletta, M. Cellobiose dehydrogenase and a copper-dependent polysaccharide monooxygenase potentiate cellulose degradation by Neurospora crassa (2011), ACS Chem. Biol., 6, 1399-1406.
[Tan 2015] Tan, T.C.; Kracher, D.; Gandini, R.; Sygmund, C.; Kittl, R.; Haltrich, D.; Haellberg, B.M.; Ludwig, R.; Divne, C. Structural basis for cellobiose dehydrogenase action during oxidative cellulose degradation (2015), Nat. Commun., 6, 7542.
[Courtade 2016] Courtade, G.; Wimmer, R.; R?hr, A.K.; Preims, M.; Felice, A.K.; Dimarogona, M.; Vaaje-Kolstad, G.; Sorlie, M.; Sandgren, M.; Ludwig, R.; Eijsink, V.G.; Aachmann, F.L. Interactions of a fungal lytic polysaccharide monooxygenase with beta-glucan substrates and cellobiose dehydrogenase (2016), Proc. Natl. Acad. Sci. USA, 113, 5922-5927.
[Laurent 2019] Laurent, C.V.F.P.; Breslmayr, E.; Tunega, D.; Ludwig, R.; Oostenbrink, C. Interaction between cellobiose dehydrogenase and lytic polysaccharide monooxygenase (2019), Biochemistry, 58, 1226-1235 .
[Bodenheimer 2018] Bodenheimer, A.M.; ODell, W.B.; Oliver, R.C.; Qian, S.; Stanley, C.B.; Meilleur, F. Structural investigation of cellobiose dehydrogenase IIA Insights from small angle scattering into intra- and intermolecular electron transfer mechanisms (2018), Biochim. Biophys. Acta Gen. Subj., 1862, 1031-1039 .